MNXR133124: glucuronosyltransferase

Reaction: UDP + Nalorphine O-glucuronide = UDP-alpha-D-glucuronate + Nalorphine
Not balanced or not checked.
EC numbers: 2.4.1.17 (glucuronosyltransferase)

The same reaction in each source database:
- SABIO-RK 7011: UDPglucuronate + Nalorphine = UDP + Nalorphine O-glucuronide
